Relations of Homo sapiens SERINC5 in Comparative Toxicogenomics Database, through Pathway Commons
Pathway Commons computed the links between genes from records about chemicals. Many just mean that two genes share a chemical or a treatment in the cited papers.

SERINC5 has its expression controlled by NOG [PMID 27188386].
SERINC5 is affected by (-)-demecolcine [PMID 23649840]; 2,3,7,8-tetrachlorodibenzodioxine [PMID 21570461, 22298810]; Aflatoxin B2 alpha [PMID 30157460]; Enterolactone [PMID 19167446]; Lactic Acid [PMID 30851411]; N(alpha)-methyl-L-tryptophan [PMID 31054353]; Vincristine [PMID 23649840]; aflatoxin B1 [PMID 27153756, 30157460]; all-trans-retinoic acid [PMID 15498508, 33167477]; benzo[a]pyrene [PMID 30157460]; bisphenol A [PMID 27685785, 29275510, 31601247, 33243503]; caffeine [PMID 35688186]; cisplatin [PMID 27392435, 27594783]; coumestrol [PMID 19167446]; cyclosporin A [PMID 25562108]; diethylstilbestrol [PMID 36621641]; dorsomorphin [PMID 27188386]; ethyl methanesulfonate [PMID 23649840]; formaldehyde [PMID 23649840]; fulvestrant [PMID 31601247]; lead(0) [PMID 28903495]; methyl methanesulfonate [PMID 23649840]; methylmercury chloride [PMID 23179753]; silicon dioxide [PMID 25895662]; sulforaphane [PMID 26833863].
SERINC5 is affected by tamibarotene [PMID 15498508]; trichostatin A [PMID 26272509, 27188386]; triclosan [PMID 30510588]; urethane [PMID 28818685]; valproic acid [PMID 23179753, 23665938, 25979313, 26272509, 27188386].